Folate Metabolism in Escherichia coli O157:H7 str. Sakai
Subsystem of iECs_1301, a genome-scale metabolic model of Escherichia coli O157:H7 str. Sakai. It holds 9 reactions and 10 genes.

1. Glycolaldehyde dehydrogenase, EC 1.2.1.21
   Glycolaldehyde + H2O + NAD+ → Glycolate + 2 H+ + NADH  (cytosol)
   Genes: ECs2021

2. Formyltetrahydrofolate deformylase, EC 3.5.1.10
   10-Formyltetrahydrofolate + H2O → Formate + H+ + 5,6,7,8-Tetrahydrofolate  (cytosol)
   Genes: ECs1734

3. Formate-tetrahydrofolate ligase, EC 6.3.4.3
   ATP + Formate + 5,6,7,8-Tetrahydrofolate → 10-Formyltetrahydrofolate + ADP + Phosphate  (cytosol)

4. Methenyltetrahydrofolate cyclohydrolase, EC 3.5.4.9, 1.5.1.15
   H2O + 5,10-Methenyltetrahydrofolate ⇌ 10-Formyltetrahydrofolate + H+  (cytosol)
   Genes: ECs0591

5. Glycine Cleavage System, EC 1.4.4.2, 1.8.1.4, 2.1.2.10
   Glycine + NAD+ + 5,6,7,8-Tetrahydrofolate → CO2 + 5,10-Methylenetetrahydrofolate + NADH + Ammonium  (cytosol)
   Genes: ECs3775 and ECs3774 and ECs3776 and ECs0120

6. Methylenetetrahydrofolate dehydrogenase (NADP), EC 1.5.1.5
   5,10-Methylenetetrahydrofolate + NADP+ ⇌ 5,10-Methenyltetrahydrofolate + NADPH  (cytosol)
   Genes: ECs0591

7. Tetrahydrofolate aminomethyltransferase, EC 2.1.2.10
   H2O + 5,10-Methenyltetrahydrofolate → 5-Formyltetrahydrofolate + H+  (cytosol)
   Genes: ECs3417

8. Aminomethyltransferase, EC 2.1.2.10
   5-Formyltetrahydrofolate + H+ → H2O + 5,10-Methenyltetrahydrofolate  (cytosol)
   Genes: ECs3782

9. 5,10-methylenetetrahydrofolate reductase (NADH), EC 1.5.1.20
   2 H+ + 5,10-Methylenetetrahydrofolate + NADH → 5-Methyltetrahydrofolate + NAD+  (cytosol)
   Genes: ECs4870